Type: complex
Organism: Homo sapiens

Curated causal relations that act on it:
- B4GALT1 (Beta-1,4-galactosyltransferase 1) is a component of [this complex].
  Evidence (PMID 34125364; Homo sapiens): The [this complex] is formed by B4GALT1 and LALBA in the Golgi, which then joins glucose and UDP-galactose to form lactose while the UMP moiety is recycled.
- LALBA (Alpha-lactalbumin) is a component of [this complex].
  Evidence (PMID 34125364; Homo sapiens): The [this complex] is formed by B4GALT1 and LALBA in the Golgi, which then joins glucose and UDP-galactose to form lactose while the UMP moiety is recycled.

Regulated entity: Lactose synthase complex
Identifier: SIGNOR-C629
Members: B4GALT1, LALBA